Molybdopterin biosynthesis in Bacillus cereus (strain G9842)

Class: Cofactor biosynthesis

Member: Cyclic pyranopterin monophosphate synthase, gene moaC (BCG9842_B0401), UniProt B7IKZ0, EC 4.6.1.17
  (8S)-3',8-cyclo-7,8-dihydroguanosine 5'-triphosphate = cyclic pyranopterin phosphate + diphosphate [RHEA:49580]
  Function: Catalyzes the conversion of (8S)-3',8-cyclo-7,8-dihydroguanosine 5'-triphosphate to cyclic pyranopterin monophosphate (cPMP).
  Evidence for the pathway: by sequence model
